Curated chemical-gene interactions, Comparative Toxicogenomics Database
Organism: Chrysemys picta

Interactions in context:
- the compound inhibits the reaction [[6-fluorotestosterone co-treated with Norgestrel] binds to and results in increased activity of AR protein] (PMID 33049310)
- the compound binds to and results in decreased activity of ESR1 protein (PMID 33049310)
- the compound binds to and results in increased activity of THRA protein (PMID 33049310)

Compound: 3-iodo-2-propynylbutylcarbamate (MeSH C106572)
